Pathway figure: AIM2-dependent signaling and the inflammatory responses: Cytosolic DNA binds to the HIN-200 domains of AIM2 and activates the ASC/Caspase1 inflammasome pathway to produce IL-1B
Paper: Innate Immune DNA Sensing Pathways: STING, AIMII and the Regulation of Interferon Production and Inflammatory Responses. Glen N. Barber. Curr Opin Immunol. ;23(1):10.1016/j.coi.2010.12.015. PMC3881186, F4
Candidate Mus musculus genes, from OCR of the figure and alias matching: Aim2, Il1b, Il1

Caption: AIM2-dependent signaling and the inflammatory responses: Cytosolic DNA binds to the HIN-200 domains of AIM2 and activates the ASC/Caspase1 inflammasome pathway to produce IL-1β.
